Pathway figure: Melanoma Plasticity: Promoter of Metastasis and Resistance to Therapy
Paper: Melanoma Plasticity: Promoter of Metastasis and Resistance to Therapy. Fan Huang, et al. Front Oncol. 2021;11:756001. PMC8481945, F2
Automatic matches of the figure's words to Homo sapiens gene names (unchecked): RP6, CTNNB1, MITF, MYC, PAX3, NFIB, NOTCH1, DLL1, EZH2, BRAF, SMAD3, ROR2, NGFR, EGFR, SMAD2, SMAD4, HMGA1, AXL

Caption: The BRN2 and AP1/TEADs transcriptional networks in melanoma phenotype switching. Left: BRN2 signaling is activated by various pathways, including RAS/RAF/MAPK (, ), PI3K/PAX3 (, ), Wnt/β-catenin (), and TNFα/MYC (, ) pathways. BRN2 mediates melanoma cell dedifferentiation by inhibiting MITF transcription (), while MITF in turn represses BRN2 through miR-211 (). BRN2 promotes melanoma cell invasion through transcriptional repression of the PDE5A, resulting in accumulated levels of cGMP and ultimately increased cell contractility (, ). BRN2 also induces NFIB (), Notch1, and DLL1 (), which together promote melanoma phenotype switching through EZH2 (, ) and subsequent activation of the WNT/β-catenin signaling (, ). Middle: The AP-1 complex composed of c-Jun and Fra1 is activated downstream of the MAPK pathway (, , ) and several extracellular ligands, such as TGFβ, TNFα and WNT5A (, , –). AP-1 suppresses MITF through the Fra1 transcriptional target HMGA1 (), while MITF binds to the JUN promoter and blocks its transcription (, ). AP-1 also upregulates the expression of AXL (, ), NGFR (), and CD73 (), driving phenotype switching to the invasive and therapy resistant state (, ). Right: Downstream of Hippo, TGFβ, EGFR, and Wnt/β-catenin pathways (), the YAP/TAZ-TEAD complex cooperates with AP-1 to drive melanoma phenotype switching and therapy resistance through AXL and actin remodeling (–).
